Curated chemical-gene interactions, Comparative Toxicogenomics Database
Organism: Mus musculus

The compound results in increased expression of mRNA:
- Cebpa, Fabp4, Pparg (PMID 19682441)

The compound results in increased expression of protein:
- Pparg (PMID 19682441)

Interactions in context:
- the compound inhibits the reaction [Isoproterenol results in decreased expression of PPARA mRNA] (PMID 21854795)
- the compound inhibits the reaction [Isoproterenol results in decreased expression of PPARG mRNA] (PMID 21854795)
- the compound inhibits the reaction [Isoproterenol results in increased expression of RELA protein] (PMID 21854795)
- the compound inhibits the reaction [Isoproterenol results in increased expression of TGFB1 mRNA] (PMID 21854795)
- the compound inhibits the reaction [Isoproterenol results in increased expression of TGFB1 protein] (PMID 21854795)

Compound: osthol (MeSH C046627)
